Causal activity model. Organism: Homo sapiens.

1. activity of FANCA [PMID 30057198]
   part of: double-strand break repair via single-strand annealing [PMID 30057198]

2. single-stranded DNA binding, enabled by FANCA [PMID 30057198]

3. DNA/DNA annealing activity, enabled by FANCA [PMID 30057198]

4. DNA strand exchange activator activity, enabled by FANCG [PMID 30057198]

Gene products: FANCA, FANCG

Model: PMID:30057198 FANCA Hsap